DAL2 (SGD:S000001468)
GO-CAM causal activity model. Organism: Saccharomyces cerevisiae S288C.

Annotated activities:
- DAL2 has allantoicase activity [direct assay: PMID 3915539]
- DAL2 acts in allantoin catabolic process [mutant phenotype: PMID 1916277]